Organism: Arabidopsis thaliana

Receptors in cell-cell communication lists:
- RABA5E (Ras-related protein RABA5e): listed by PlantPhoneDB; from STRING
- RABA5d: listed by PlantPhoneDB; from STRING
- RAC3: listed by PlantPhoneDB; from STRING
- ROPGAP3 (Rho GTPase-activating protein 3): listed by PlantPhoneDB; from interactome2.0
- VAMP721 (Vesicle-associated membrane protein 721): listed by PlantPhoneDB; from interactome2.0

Ligand: LIP1
Protein name: Triacylglycerol lipase 1